BANP: pathway-derived functional interactions
Reactome functional interaction network. Organism: Homo sapiens.

BANP is acted on by [expression control] NR3C1.
BANP is functionally linked, without direction, to [same complex, shared input] TP53.